Text mining of the figure suggests these Homo sapiens genes: CTNNB1, LRP6, LRP5, APC, EDA, SMAD5, SMAD1, SHH
Text mining of the figure suggests these Mus musculus genes: Ctnnb1, Lrp6, Lrp5, Apc, Ty, Eda, Smad5, Smad1, Smad4, act, bd, Smad6, Smad7

Caption: The molecular regulation of hair follicle morphogenesis and cycling. (A) WNT signaling path mode diagram. Schematic drawing illustrating canonical WNT signaling pathway mainly includes WNT protein, cell surface Frizzled receptor family, Dishevelled (DSH) receptor family protein, β-catenin, and axin/GSK-3/APC complex. β-catenin plays a key role in the canonical WNT signaling pathway. (B) BMP signaling pathway mode diagram. The classical BMP signaling pathway is that ligand BMP binds to phosphorylated serine and threonine receptors and is transported into cytoplasm. In cytoplasm, BMP combines with Smad1/5/8 and phosphorylates the C terminal of Smad1/5/8. The phosphorylated Smad1/5/8 combines with Smad4 and transports to the nucleus. (C) EDAR signaling path mode diagram. EDAR signaling pathway is mainly composed of EDA ligand, transmembrane receptor EDAR (including EDAA1 and EDAA2 subtypes), and intracellular binding protein EDARARR. (D) SHH signaling path mode diagram. Ptch binds to Smo to inhibit Smo activity. In the presence of Hh, the binding of Ptch1 to Hh protein eliminates the inhibitory effect on Smo, and Smo transmits signals to downstream Gli transcription factors through a complex transduction process.
Paper: Morphogenesis, Growth Cycle and Molecular Regulation of Hair Follicles. Xiangyu Lin, et al. Front Cell Dev Biol. 2022;10:899095. PMC9133560, F4
Pathway figure: Morphogenesis, Growth Cycle and Molecular Regulation of Hair Follicles
